MNXR157401: Fatty Acid Beta Oxidation (C5->C3), Mitochondrial

Reaction: NADH (MNXM10) + acetyl-CoA (MNXM1104266) + FADH2 (MNXM1105762) + propanoyl-CoA (MNXM1364266) + 3 H(+) (MNXM1) = pentanoyl-CoA (MNXM1104372) + FAD (MNXM1364149) + CoA (MNXM727276) + NAD(+) (MNXM8) + H2O (WATER)
Mass and charge balanced.
Compounds:
- NADH (MNXM10; chebi:57945), C21H27N7O14P2, charge -2, SMILES NC(=O)C1=CN([C@@H]2O[C@H](COP(=O)([O-])OP(=O)([O-])OC[C@H]3O[C@@H](N4C=NC5=C4N=CN=C5N)[C@H](O)[C@@H]3O)[C@@H](O)[C@H]2O)C=CC1
- acetyl-CoA (MNXM1104266; chebi:57288), C23H34N7O17P3S, charge -4, SMILES CC(=O)SCCNC(=O)CCNC(=O)[C@H](O)C(C)(C)COP(=O)([O-])OP(=O)([O-])OC[C@H]1O[C@@H](N2C=NC3=C2N=CN=C3N)[C@H](O)[C@@H]1OP(=O)([O-])[O-]
- FADH2 (MNXM1105762; chebi:58307), C27H33N9O15P2, charge -2, SMILES CC1=CC2=C(C=C1C)N(C[C@H](O)[C@H](O)[C@H](O)COP(=O)([O-])OP(=O)([O-])OC[C@H]1O[C@@H](N3C=NC4=C3N=CN=C4N)[C@H](O)[C@@H]1O)C1=C(N2)C(=O)NC(=O)N1
- propanoyl-CoA (MNXM1364266; chebi:57392), C24H36N7O17P3S, charge -4, SMILES CCC(=O)SCCNC(=O)CCNC(=O)[C@H](O)C(C)(C)COP(=O)([O-])OP(=O)([O-])OC[C@H]1O[C@@H](N2C=NC3=C2N=CN=C3N)[C@H](O)[C@@H]1OP(=O)([O-])[O-]
- H(+) (MNXM1; mnx:PROTON), H, charge 1, SMILES [H+]
- pentanoyl-CoA (MNXM1104372; chebi:57389), C26H40N7O17P3S, charge -4, SMILES CCCCC(=O)SCCNC(=O)CCNC(=O)[C@H](O)C(C)(C)COP(=O)([O-])OP(=O)([O-])OC[C@H]1O[C@@H](N2C=NC3=C2N=CN=C3N)[C@H](O)[C@@H]1OP(=O)([O-])[O-]
- FAD (MNXM1364149; chebi:57692), C27H33N9O15P2, charge 0, SMILES CC1=CC2=C(C=C1C)N(C[C@H](O)[C@H](O)[C@H](O)COP(=O)(O)OP(=O)(O)OC[C@H]1O[C@@H](N3C=NC4=C3N=CN=C4N)[C@H](O)[C@@H]1O)C1=NC(=O)NC(=O)C1=N2
- CoA (MNXM727276; chebi:57287), C21H32N7O16P3S, charge -4, SMILES CC(C)(COP(=O)([O-])OP(=O)([O-])OC[C@H]1O[C@@H](N2C=NC3=C2N=CN=C3N)[C@H](O)[C@@H]1OP(=O)([O-])[O-])[C@@H](O)C(=O)NCCC(=O)NCCS
- NAD(+) (MNXM8; chebi:57540), C21H26N7O14P2, charge -1, SMILES NC(=O)C1=CC=C[N+]([C@@H]2O[C@H](COP(=O)([O-])OP(=O)([O-])OC[C@H]3O[C@@H](N4C=NC5=C4N=CN=C5N)[C@H](O)[C@@H]3O)[C@@H](O)[C@H]2O)=C1
- H2O (WATER; mnx:WATER), H2O, charge 0, SMILES [H]O[H]

The same reaction in each source database:
- BiGG FAOXC5C3x (Fatty Acid Beta Oxidation (C5->C3), Mitochondrial): Acetyl-CoA + Flavin adenine dinucleotide reduced + H+ + Nicotinamide adenine dinucleotide - reduced + Propanoyl-CoA = Coenzyme A + Flavin adenine dinucleotide oxidized + H2O H2O + Nicotinamide adenine dinucleotide + Pentanoyl Coenzyme A
- VMH FAOXC5C3x: Water + Nicotinamide adenine dinucleotide + Coenzyme A + Flavin adenine dinucleotide oxidized + pentanoylcoa => h + Nicotinamide adenine dinucleotide - reduced + Acetyl-CoA + Propanoyl-CoA + Flavin adenine dinucleotide reduced
